Compound: 3-Amino-2-oxopropyl phosphate
KEGG compound C11638
Also called: 1-Amino-3-(phosphohydroxy)propan-2-one

## Properties
  Formula: C3H8NO5P
  Exact mass: 169.0140
  Mol weight: 169.07

## Reactions
  O-Phospho-4-hydroxy-L-threonine + NAD+ <=> 3-Amino-2-oxopropyl phosphate + NADH + H+ + CO2 (R05837, EC 1.1.1.262)
  3-Amino-2-oxopropyl phosphate + 1-Deoxy-D-xylulose 5-phosphate <=> Pyridoxine phosphate + Orthophosphate + 2 H2O (R05838, EC 2.6.99.2)
  2-Amino-3-oxo-4-phosphonooxybutyrate <=> 3-Amino-2-oxopropyl phosphate + CO2 (R07406, EC 1.1.1.262)

## Pathways
  Vitamin B6 metabolism (map00750)
  Metabolic pathways (map01100)
  Biosynthesis of cofactors (map01240)

## Modules
  Pyridoxal phosphate biosynthesis, erythrose-4P => pyridoxal-P (M00124)

## Cross-references
  PubChem: 13803
  ChEBI: 1449
  NIKKAJI: J1.328.431H
